Dextropropoxyphene
Mus musculus, Comparative Toxicogenomics Database, MeSH D011431

Interactions in context:
- ABCB1A protein affects the susceptibility to Dextropropoxyphene (PMID 15502009)
- ABCB1B protein affects the susceptibility to Dextropropoxyphene (PMID 15502009)
